References for The Biomimetic Charged Nanocone (BMCNC) Family (TC 1.D.129)

Schmuhl, R., K. Keizer, A. van den Berg, J.E. ten Elshof, and D.H. Blank. (2004). Controlling the transport of cations through permselective mesoporous alumina layers by manipulation of electric field and ionic strength. J Colloid Interface Sci 273: 331-338.
Shehzad, M.A., Y. Wang, A. Yasmin, X. Ge, Y. He, X. Liang, Y. Zhu, M. Hu, X. Xiao, L. Ge, C. Jiang, Z. Yang, M.D. Guiver, L. Wu, and T. Xu. (2019). Biomimetic Nanocones that Enable High Ion Permselectivity. Angew Chem Int Ed Engl 58: 12646-12654.
Werber, J.R. and M. Elimelech. (2018). Permselectivity limits of biomimetic desalination membranes. Sci Adv 4: eaar8266.
Xu, T., M.A. Shehzad, D. Yu, Q. Li, B. Wu, X. Ren, L. Ge, and T. Xu. (2019). Highly Cation Permselective Metal-Organic Framework Membranes with Leaf-Like Morphology. ChemSusChem 12: 2593-2597.